A KEGG ortholog group

Reactions catalysed
- Sucrose + H2O <=> D-Fructose + D-Glucose (R00801)
- Sucrose + H2O <=> beta-D-Fructose + alpha-D-Glucose (R00802)
- Isomaltose + H2O <=> alpha-D-Glucose + D-Glucose (R01718)
- Dextrin + H2O <=> D-Glucose + Dextrin (R01791)
- Sucrose + H2O <=> D-Fructose + D-Glucose (R06087)
- Sucrose + H2O <=> beta-D-Fructose + alpha-D-Glucose (R06088)
- Starch(n+1) + H2O <=> alpha-D-Glucose + Starch(n) (R06199)

Pathways
- Galactose metabolism (map00052)
- Starch and sucrose metabolism (map00500)
- Metabolic pathways (map01100)
- Biosynthesis of secondary metabolites (map01110)
- Carbohydrate digestion and absorption (map04973)

Diseases
- Congenital sucrase-isomaltase deficiency (H00115)

Functional classification
- KEGG Orthology (KO) > Brite Hierarchies > Protein families: signaling and cellular processes > Exosome
- Enzymes > 3. Hydrolases > 3.2  Glycosylases > 3.2.1  Glycosidases, i.e. enzymes that hydrolyse O- and S-glycosyl compounds > 3.2.1.10  oligo-1,6-glucosidase
- Enzymes > 3. Hydrolases > 3.2  Glycosylases > 3.2.1  Glycosidases, i.e. enzymes that hydrolyse O- and S-glycosyl compounds > 3.2.1.48  sucrose alpha-glucosidase
- Exosome > Exosomal proteins > Exosomal proteins of colorectal cancer cells

Name of this ortholog: sucrase-isomaltase
KEGG ortholog K01203
Symbol: SI
EC: 3.2.1.48, 3.2.1.10

Genes in model organisms
- Homo sapiens (human): SI
- Mus musculus (house mouse): Sis
- Rattus norvegicus (rat): Si

Cross-references
- GO: 0004575 0004574
- CAZy: GH31

References
- Van Beers EH et al. Intestinal brush border glycohydrolases: structure, function, and development. Crit Rev Biochem Mol Biol 30:197-262 (1995) PMID:7555019
- Wetzel G et al. Impact of glycosylation and detergent-resistant membranes on the function of intestinal sucrase-isomaltase. Biol Chem 390:545-9 (2009) doi:10.1515/BC.2009.077
- Sim L et al. Structural basis for substrate selectivity in human maltase-glucoamylase and sucrase-isomaltase N-terminal domains. J Biol Chem 285:17763-70 (2010) doi:10.1074/jbc.M109.078980
